Copper (part 3 of 5)
Mus musculus, Comparative Toxicogenomics Database, MeSH D003300

- tetrathiomolybdate inhibits the reaction [ATP7B gene mutant form results in increased abundance of Copper] (PMID 11803042)
- MT1 affects the reaction [Copper results in increased expression of B2M mRNA] (PMID 16629173)
- MT2 affects the reaction [Copper results in increased expression of B2M mRNA] (PMID 16629173)
- Acetylcysteine inhibits the reaction [[cupric chloride results in increased abundance of Copper] promotes the reaction [[lead acetate results in increased abundance of Lead] which results in increased expression of BAX protein]] (PMID 40010429)
- [Copper Sulfate results in increased abundance of Copper] which results in increased expression of BAX mRNA (PMID 31491480)
- [Copper Sulfate results in increased abundance of Copper] which results in increased expression of BAX protein (PMID 31491480)
- [cupric chloride results in increased abundance of Copper] promotes the reaction [[lead acetate results in increased abundance of Lead] which results in increased expression of BAX protein] (PMID 40010429)
- mitoquinone inhibits the reaction [[cupric chloride results in increased abundance of Copper] promotes the reaction [[lead acetate results in increased abundance of Lead] which results in increased expression of BAX protein]] (PMID 40010429)
- [Copper Sulfate results in increased abundance of Copper] which results in decreased expression of BCL2 mRNA (PMID 31491480)
- [Copper Sulfate results in increased abundance of Copper] which results in decreased expression of BCL2 protein (PMID 31491480)
- [[cupric chloride results in increased abundance of Copper] co-treated with [lead acetate results in increased abundance of Lead]] results in increased expression of BCL2 protein (PMID 40010429)
- mitoquinone inhibits the reaction [[[cupric chloride results in increased abundance of Copper] co-treated with [lead acetate results in increased abundance of Lead]] results in increased expression of BCL2 protein] (PMID 40010429)
- [Copper Sulfate results in increased abundance of Copper] which results in increased expression of BECN1 protein (PMID 31491480)
- Acetylcysteine inhibits the reaction [[cupric chloride results in increased abundance of Copper] promotes the reaction [[lead acetate results in increased abundance of Lead] which results in increased expression of and results in increased cleavage of CASP3 protein]] (PMID 40010429)
- [Copper co-treated with Cholesterol] results in increased activity of CASP3 protein (PMID 17134702)
- [Copper Sulfate results in increased abundance of Copper] which results in increased expression of CASP3 mRNA (PMID 31491480)
- [Copper Sulfate results in increased abundance of Copper] which results in increased expression of CASP3 protein (PMID 31491480)
- [cupric chloride results in increased abundance of Copper] promotes the reaction [[lead acetate results in increased abundance of Lead] which results in increased expression of and results in increased cleavage of CASP3 protein] (PMID 40010429)
- [Disulfiram binds to Copper] which results in increased activity of CASP3 protein (PMID 24690739)
- mitoquinone inhibits the reaction [[cupric chloride results in increased abundance of Copper] promotes the reaction [[lead acetate results in increased abundance of Lead] which results in increased expression of and results in increased cleavage of CASP3 protein]] (PMID 40010429)
- [Copper Sulfate results in increased abundance of Copper] which results in increased expression of CASP8 mRNA (PMID 31491480)
- [Copper Sulfate results in increased abundance of Copper] which results in increased expression of CASP8 protein (PMID 31491480)
- CAT protein inhibits the reaction [[Hydrogen Peroxide co-treated with Copper] results in increased cleavage of PRNP protein] (PMID 16595185)
- CAT protein inhibits the reaction [[[PRNP protein binds to Copper] which co-treated with Hydrogen Peroxide] results in increased cleavage of [PRNP protein binds to PRNP protein]] (PMID 16595185)
- [Copper Sulfate results in increased abundance of Copper] which results in increased activity of CAT protein (PMID 31491480)
- [Disulfiram binds to Copper] which results in increased expression of CCAR1 protein (PMID 24690739)
- CCS protein affects the reaction [Copper binds to and results in increased activity of SOD1 protein] (PMID 12815046)
- CCS protein promotes the reaction [Copper binds to and results in increased activity of SOD1 protein] (PMID 10694572)
- [SLC31A1 gene mutant form results in increased abundance of CCS protein] which results in decreased abundance of Copper (PMID 22842628)
- MT1 affects the reaction [Copper results in increased expression of CD302 mRNA] (PMID 16629173)
- MT2 affects the reaction [Copper results in increased expression of CD302 mRNA] (PMID 16629173)
- MT1 affects the reaction [Copper results in increased expression of CDC42 mRNA] (PMID 16629173)
- MT2 affects the reaction [Copper results in increased expression of CDC42 mRNA] (PMID 16629173)
- MT1 affects the reaction [Copper results in increased expression of CDC42SE1 mRNA] (PMID 16629173)
- MT2 affects the reaction [Copper results in increased expression of CDC42SE1 mRNA] (PMID 16629173)
- [Disulfiram binds to Copper] which results in increased expression of CDKN1B protein (PMID 24690739)
- MT1 affects the reaction [Copper results in increased expression of CDV3 mRNA] (PMID 16629173)
- MT2 affects the reaction [Copper results in increased expression of CDV3 mRNA] (PMID 16629173)
- CLN6 gene mutant form affects the abundance of Copper (PMID 23789114)
- MT1 affects the reaction [Copper results in increased expression of COA3 mRNA] (PMID 16629173)
- MT2 affects the reaction [Copper results in increased expression of COA3 mRNA] (PMID 16629173)
- COMMD1 gene mutant form results in increased abundance of Copper (PMID 22216203)
- COMMD1 mutant form results in decreased export of Copper (PMID 20433422)
- Copper inhibits the reaction [[SLC31A1 gene mutant form affects the abundance of Copper] which results in decreased expression of COX1 protein] (PMID 12177073)
- [SLC31A1 gene mutant form affects the abundance of Copper] which results in decreased expression of COX1 protein (PMID 12177073)
- Copper deficiency affects the N-linked glycosylation of and results in decreased secretion of CP protein (PMID 16405854)
- Copper deficiency inhibits the reaction [NPC1 gene mutant form results in increased expression of CP mRNA] (PMID 24901380)
- Copper inhibits the reaction [Benzo(a)pyrene results in increased expression of CRYZ mRNA] (PMID 15297030)
- Copper inhibits the reaction [beta-Naphthoflavone results in increased activity of CRYZ protein] (PMID 15297030)
- Copper inhibits the reaction [beta-Naphthoflavone results in increased expression of CRYZ mRNA] (PMID 15297030)
- Copper inhibits the reaction [Methylcholanthrene results in increased activity of CRYZ protein] (PMID 15297030)
- Copper inhibits the reaction [Methylcholanthrene results in increased expression of CRYZ mRNA] (PMID 15297030)
- Copper inhibits the reaction [Tetrachlorodibenzodioxin results in increased activity of CRYZ protein] (PMID 15297030)
- Copper inhibits the reaction [Tetrachlorodibenzodioxin results in increased expression of CRYZ mRNA] (PMID 15297030)
- MT1 affects the reaction [Copper results in increased expression of CSNK1A1 mRNA] (PMID 16629173)
- MT2 affects the reaction [Copper results in increased expression of CSNK1A1 mRNA] (PMID 16629173)
- MT1 affects the reaction [Copper results in increased expression of CUX1 mRNA] (PMID 16629173)
- MT2 affects the reaction [Copper results in increased expression of CUX1 mRNA] (PMID 16629173)
- (4-(((2-(3-fluoro-4-(trifluoromethyl)phenyl)-4-methyl-1,3-thiazol-5-yl)methyl)sulfanyl)-2-methylphenoxy)acetic acid inhibits the reaction [Copper results in increased expression of CXCL2 mRNA] (PMID 21765606)
- GSK0660 promotes the reaction [Copper results in increased expression of CXCL2 mRNA] (PMID 21765606)
- EPAS1 gene mutant form inhibits the reaction [Copper deficiency results in increased expression of CYBRD1 mRNA] (PMID 23555700)
- benzyloxycarbonylleucyl-leucyl-leucine aldehyde promotes the reaction [Copper results in increased expression of CYP1A1 mRNA] (PMID 16093525)
- Buthionine Sulfoximine promotes the reaction [Copper inhibits the reaction [Tetrachlorodibenzodioxin results in increased expression of CYP1A1 protein]] (PMID 18078826)
- Copper inhibits the reaction [Benzo(a)pyrene results in increased activity of CYP1A1 protein] (PMID 15297030)
- Copper inhibits the reaction [Benzo(a)pyrene results in increased expression of CYP1A1 mRNA] (PMID 15297030)
- Copper inhibits the reaction [beta-Naphthoflavone results in increased activity of CYP1A1 protein] (PMID 15297030)
- Copper inhibits the reaction [beta-Naphthoflavone results in increased expression of CYP1A1 mRNA] (PMID 15297030)
- Copper inhibits the reaction [beta-Naphthoflavone results in increased expression of CYP1A1 protein] (PMID 15297030)
- Copper inhibits the reaction [Methylcholanthrene results in increased activity of CYP1A1 protein] (PMID 15297030)
- Copper inhibits the reaction [Methylcholanthrene results in increased expression of CYP1A1 mRNA] (PMID 15297030)
- Copper inhibits the reaction [Methylcholanthrene results in increased expression of CYP1A1 protein] (PMID 15297030)
- Copper inhibits the reaction [Tetrachlorodibenzodioxin results in increased activity of CYP1A1 protein] (PMID 15297030)
- Copper inhibits the reaction [Tetrachlorodibenzodioxin results in increased expression of CYP1A1 mRNA] (PMID 15297030, 16093525)
- Copper inhibits the reaction [Tetrachlorodibenzodioxin results in increased expression of CYP1A1 protein] (PMID 18078826)
- Cycloheximide promotes the reaction [Copper results in increased expression of CYP1A1 mRNA] (PMID 16093525)
- Dactinomycin inhibits the reaction [Copper results in increased expression of CYP1A1 mRNA] (PMID 16093525)
- pyrazolanthrone inhibits the reaction [Copper results in increased expression of CYP1A1 mRNA] (PMID 18078826)
- pyrazolanthrone promotes the reaction [Copper inhibits the reaction [Tetrachlorodibenzodioxin results in increased expression of CYP1A1 protein]] (PMID 18078826)
- pyrrolidine dithiocarbamic acid promotes the reaction [Copper results in increased expression of CYP1A1 mRNA] (PMID 18078826)
- Tetradecanoylphorbol Acetate inhibits the reaction [Copper results in increased expression of CYP1A1 mRNA] (PMID 18078826)
- Tetradecanoylphorbol Acetate promotes the reaction [Copper inhibits the reaction [Tetrachlorodibenzodioxin results in increased expression of CYP1A1 protein]] (PMID 18078826)
- U 0126 inhibits the reaction [Copper inhibits the reaction [Tetrachlorodibenzodioxin results in increased expression of CYP1A1 protein]] (PMID 18078826)
- U 0126 promotes the reaction [Copper results in increased expression of CYP1A1 mRNA] (PMID 18078826)
- MT1 affects the reaction [Copper results in increased expression of DNAJC24 mRNA] (PMID 16629173)
- MT2 affects the reaction [Copper results in increased expression of DNAJC24 mRNA] (PMID 16629173)
- MT1 affects the reaction [Copper results in increased expression of EEF1A1 mRNA] (PMID 16629173)
- MT2 affects the reaction [Copper results in increased expression of EEF1A1 mRNA] (PMID 16629173)
- MT1 affects the reaction [Copper results in increased expression of EIF2S2 mRNA] (PMID 16629173)
- MT2 affects the reaction [Copper results in increased expression of EIF2S2 mRNA] (PMID 16629173)
- MT1 affects the reaction [Copper results in increased expression of EIF4G2 mRNA] (PMID 16629173)
- MT2 affects the reaction [Copper results in increased expression of EIF4G2 mRNA] (PMID 16629173)
- MT1 affects the reaction [Copper results in increased expression of EMC2 mRNA] (PMID 16629173)
- MT2 affects the reaction [Copper results in increased expression of EMC2 mRNA] (PMID 16629173)
- EPAS1 gene mutant form inhibits the reaction [Copper deficiency results in increased expression of SLC11A2 mRNA alternative form] (PMID 23555700)
- EPAS1 gene mutant form inhibits the reaction [Copper deficiency results in increased expression of SLC40A1 mRNA] (PMID 23555700)
- MT1 affects the reaction [Copper results in increased expression of EPC1 mRNA] (PMID 16629173)
- MT2 affects the reaction [Copper results in increased expression of EPC1 mRNA] (PMID 16629173)
- [Aluminum co-treated with Copper] inhibits the reaction [lipopolysaccharide, Escherichia coli O111 B4 affects the localization of FOS protein] (PMID 23690655)
- MT1 affects the reaction [Copper results in increased expression of GALNT10 mRNA] (PMID 16629173)
- MT2 affects the reaction [Copper results in increased expression of GALNT10 mRNA] (PMID 16629173)
- [Copper Sulfate results in increased abundance of Copper] which results in increased expression of GFAP protein (PMID 36775208)
- GLRX protein results in decreased uptake of and results in decreased abundance of and results in decreased susceptibility to Copper (PMID 24816595)
- Copper affects the localization of [GPC1 protein co-treated with PRNP protein] (PMID 16923158)
- GPC1 protein binds to Copper (PMID 12732622)
- GPC1 protein modified form results in increased reduction of Copper (PMID 12732622)
- GPC1 protein results in increased oxidation of Copper (PMID 12732622)
- PRNP protein affects the reaction [Copper results in increased nitrosation of GPC1 protein] (PMID 18717736)
- Copper promotes the reaction [PRNP protein binds to GRIN1 protein] (PMID 22307640)
- benzyloxycarbonylleucyl-leucyl-leucine aldehyde inhibits the reaction [Cycloheximide promotes the reaction [Copper results in decreased expression of GSTA1 mRNA]] (PMID 16243960)
- Copper inhibits the reaction [Tetrachlorodibenzodioxin results in increased expression of GSTA1 mRNA] (PMID 16243960)
- Copper promotes the reaction [Tetrachlorodibenzodioxin results in increased activity of GSTA1 protein] (PMID 16243960)
- Cycloheximide promotes the reaction [Copper results in decreased expression of GSTA1 mRNA] (PMID 16243960)
- [Benzo(a)pyrene co-treated with Copper] results in increased activity of GSTA2 protein (PMID 15297030)
- Copper inhibits the reaction [Benzo(a)pyrene results in increased expression of GSTA2 mRNA] (PMID 15297030)
- Copper inhibits the reaction [beta-Naphthoflavone results in increased expression of GSTA2 mRNA] (PMID 15297030)
- Copper inhibits the reaction [Methylcholanthrene results in increased expression of GSTA2 mRNA] (PMID 15297030)
- Copper inhibits the reaction [Tetrachlorodibenzodioxin results in increased expression of GSTA2 mRNA] (PMID 15297030)
- Copper promotes the reaction [beta-Naphthoflavone results in increased activity of GSTA2 protein] (PMID 15297030)
- [Methylcholanthrene co-treated with Copper] results in increased activity of GSTA2 protein (PMID 15297030)
- [Tetrachlorodibenzodioxin co-treated with Copper] results in increased activity of GSTA2 protein (PMID 15297030)
- Copper affects the expression of and affects the stability of and affects the activity of HEPH protein (PMID 16614410)
- HFE protein affects the abundance of Copper (PMID 18317567)
- MT1 affects the reaction [Copper results in increased expression of HMGN2-PS1 mRNA] (PMID 16629173)
- MT2 affects the reaction [Copper results in increased expression of HMGN2-PS1 mRNA] (PMID 16629173)
- [Benzo(a)pyrene co-treated with Copper] results in increased expression of HMOX1 mRNA (PMID 15297030)
- [beta-Naphthoflavone co-treated with Copper] results in increased expression of HMOX1 mRNA (PMID 15297030)
- Copper deficiency inhibits the reaction [[Heme binds to HPX protein] which results in increased expression of HMOX1 protein] (PMID 19039664)
- [Methylcholanthrene co-treated with Copper] results in increased expression of HMOX1 mRNA (PMID 15297030)
- pyrazolanthrone inhibits the reaction [Copper results in increased expression of HMOX1 mRNA] (PMID 18078826)
- pyrrolidine dithiocarbamic acid promotes the reaction [Copper results in increased expression of HMOX1 mRNA] (PMID 18078826)
- SB 203580 inhibits the reaction [Copper results in increased expression of HMOX1 mRNA] (PMID 18078826)
- [Tetrachlorodibenzodioxin co-treated with Copper] results in increased expression of HMOX1 mRNA (PMID 15297030)
- Tetradecanoylphorbol Acetate inhibits the reaction [Copper results in increased expression of HMOX1 mRNA] (PMID 18078826)
- Triethylenephosphoramide inhibits the reaction [Copper deficiency inhibits the reaction [[Heme binds to HPX protein] which results in increased expression of HMOX1 protein]] (PMID 19039664)
- U 0126 inhibits the reaction [Copper results in increased expression of HMOX1 mRNA] (PMID 18078826)
- MT1 affects the reaction [Copper results in increased expression of HNRNPK mRNA] (PMID 16629173)
- MT2 affects the reaction [Copper results in increased expression of HNRNPK mRNA] (PMID 16629173)
- MT1 affects the reaction [Copper results in increased expression of HNRNPU mRNA] (PMID 16629173)
- MT2 affects the reaction [Copper results in increased expression of HNRNPU mRNA] (PMID 16629173)
- Copper inhibits the reaction [Heme binds to HPX protein] (PMID 19039664)
- MT1 affects the reaction [Copper results in increased expression of HSPD1 mRNA] (PMID 16629173)
- MT2 affects the reaction [Copper results in increased expression of HSPD1 mRNA] (PMID 16629173)
- Copper affects the reaction [IDE protein affects the degradation of IAPP protein] (PMID 24719342)
- [Aluminum co-treated with Copper] inhibits the reaction [lipopolysaccharide, Escherichia coli O111 B4 results in increased expression of IFNB1 mRNA] (PMID 23690655)
- IFNG protein affects the localization of Copper (PMID 22369063)
- [methyldithiocarbamate binds to Copper] promotes the reaction [Lipopolysaccharides results in increased secretion of IL10 protein] (PMID 16321413)
- [Aluminum co-treated with Copper] inhibits the reaction [lipopolysaccharide, Escherichia coli O111 B4 results in increased expression of IL12B mRNA] (PMID 23690655)
- [Aluminum co-treated with Copper] inhibits the reaction [lipopolysaccharide, Escherichia coli O111 B4 affects the localization of JUN protein] (PMID 23690655)
- [Copper co-treated with Lead co-treated with Cadmium co-treated with Zinc co-treated with Mercury co-treated with Chromium co-treated with Manganese co-treated with Nickel] results in increased expression of JUN protein (PMID 28035397)
- [[cupric chloride results in increased abundance of Copper] co-treated with [zinc chloride results in increased abundance of Zinc]] results in increased phosphorylation of JUN protein (PMID 30768131)
- pyrazolanthrone inhibits the reaction [[[cupric chloride results in increased abundance of Copper] co-treated with [zinc chloride results in increased abundance of Zinc]] results in increased phosphorylation of JUN protein] (PMID 30768131)
- MT1 affects the reaction [Copper results in increased expression of LAMTOR5 mRNA] (PMID 16629173)
- MT2 affects the reaction [Copper results in increased expression of LAMTOR5 mRNA] (PMID 16629173)
- Copper affects the reaction [LRP1 protein results in increased uptake of PRNP protein] (PMID 17155929)
- [Copper Sulfate results in increased abundance of Copper] which results in increased expression of MAP1LC3A protein (PMID 31491480)
- [Copper Sulfate results in increased abundance of Copper] which results in increased expression of MAP1LC3B mRNA (PMID 31491480)
- [Copper Sulfate results in increased abundance of Copper] which results in increased expression of MAP1LC3B protein (PMID 31491480)
- [[cupric chloride results in increased abundance of Copper] co-treated with [zinc chloride results in increased abundance of Zinc]] results in increased phosphorylation of MAPK8 protein (PMID 30768131)
- [Disulfiram binds to Copper] which results in increased phosphorylation of MAPK8 protein (PMID 24690739)
- pyrazolanthrone inhibits the reaction [[[cupric chloride results in increased abundance of Copper] co-treated with [zinc chloride results in increased abundance of Zinc]] results in increased phosphorylation of MAPK8 protein] (PMID 30768131)
- [Disulfiram binds to Copper] which results in increased phosphorylation of MAPK9 protein (PMID 24690739)
- MT1 affects the reaction [Copper results in increased expression of MORF4L1 mRNA] (PMID 16629173)
- MT2 affects the reaction [Copper results in increased expression of MORF4L1 mRNA] (PMID 16629173)
- 1-(5-Isoquinolinesulfonyl)-2-Methylpiperazine inhibits the reaction [Copper results in increased activity of MT1 promoter] (PMID 14576086)
- Aspirin inhibits the reaction [Copper results in increased activity of MT1 promoter] (PMID 14576086)
- Buthionine Sulfoximine promotes the reaction [Copper results in increased activity of MT1 promoter] (PMID 14576086)
- Copper deficiency inhibits the reaction [NPC1 gene mutant form results in increased expression of MT1 mRNA] (PMID 24901380)
- [diamsar chelate results in decreased abundance of Copper] which affects the expression of MT1 mRNA (PMID 2231026)
- MT1 affects the reaction [Copper results in increased expression of NEFL mRNA] (PMID 16629173)
- MT1 affects the reaction [Copper results in increased expression of NME1 mRNA] (PMID 16629173)
- MT1 affects the reaction [Copper results in increased expression of NSG2 mRNA] (PMID 16629173)
- MT1 affects the reaction [Copper results in increased expression of NUDT9 mRNA] (PMID 16629173)
- MT1 affects the reaction [Copper results in increased expression of PAIP2 mRNA] (PMID 16629173)
- MT1 affects the reaction [Copper results in increased expression of PCID2 mRNA] (PMID 16629173)
- MT1 affects the reaction [Copper results in increased expression of PICALM mRNA] (PMID 16629173)
- MT1 affects the reaction [Copper results in increased expression of PPP2CB mRNA] (PMID 16629173)
- MT1 affects the reaction [Copper results in increased expression of RAP1B mRNA] (PMID 16629173)
- MT1 affects the reaction [Copper results in increased expression of RELL2 mRNA] (PMID 16629173)
- MT1 affects the reaction [Copper results in increased expression of RGS2 mRNA] (PMID 16629173)
- MT1 affects the reaction [Copper results in increased expression of RIT2 mRNA] (PMID 16629173)
- MT1 affects the reaction [Copper results in increased expression of RPL23 mRNA] (PMID 16629173)
- MT1 affects the reaction [Copper results in increased expression of RPP40 mRNA] (PMID 16629173)
- MT1 affects the reaction [Copper results in increased expression of RPS3A mRNA] (PMID 16629173)
- MT1 affects the reaction [Copper results in increased expression of RTN4R mRNA] (PMID 16629173)
- MT1 affects the reaction [Copper results in increased expression of RWDD1 mRNA] (PMID 16629173)
- MT1 affects the reaction [Copper results in increased expression of SECISBP2 mRNA] (PMID 16629173)
- MT1 affects the reaction [Copper results in increased expression of SERINC1 mRNA] (PMID 16629173)
- MT1 affects the reaction [Copper results in increased expression of SIKE1 mRNA] (PMID 16629173)
- MT1 affects the reaction [Copper results in increased expression of SMU1 mRNA] (PMID 16629173)
- MT1 affects the reaction [Copper results in increased expression of SPP1 mRNA] (PMID 16629173)
- MT1 affects the reaction [Copper results in increased expression of SPTBN1 mRNA] (PMID 16629173)
- MT1 affects the reaction [Copper results in increased expression of SPTBN2 mRNA] (PMID 16629173)
- MT1 affects the reaction [Copper results in increased expression of SUMO1 mRNA] (PMID 16629173)
- MT1 affects the reaction [Copper results in increased expression of TAX1BP1 mRNA] (PMID 16629173)
- MT1 affects the reaction [Copper results in increased expression of TBL3 mRNA] (PMID 16629173)
- MT1 affects the reaction [Copper results in increased expression of TCF4 mRNA] (PMID 16629173)
- MT1 affects the reaction [Copper results in increased expression of TLCD3A mRNA] (PMID 16629173)
- MT1 affects the reaction [Copper results in increased expression of TSC22D1 mRNA] (PMID 16629173)
- MT1 affects the reaction [Copper results in increased expression of UBE2L3 mRNA] (PMID 16629173)
- MT1 affects the reaction [Copper results in increased expression of ZC3H11A mRNA] (PMID 16629173)
- MT1 affects the susceptibility to Copper (PMID 16629173)
- [MT1 protein affects the susceptibility to 3,4,5,3',4'-pentachlorobiphenyl] which results in decreased abundance of Copper (PMID 26770886)
- [MT1 protein co-treated with MT2 protein] affects the abundance of Copper (PMID 14627437)
- [MT1 protein co-treated with MT2 protein] affects the susceptibility to Copper (PMID 14627437)
- MTF1 protein affects the reaction [Copper results in increased activity of MT1 promoter] (PMID 14576086)
- NFE2L2 gene promotes the reaction [Copper results in increased expression of MT1 mRNA] (PMID 24462598)
- NRF1 gene promotes the reaction [Copper results in increased expression of MT1 mRNA] (PMID 24462598)
- SB 203580 promotes the reaction [Copper results in increased activity of MT1 promoter] (PMID 14576086)
- Vitamin E inhibits the reaction [Copper results in increased activity of MT1 promoter] (PMID 14576086)
- [diamsar chelate results in decreased abundance of Copper] which affects the expression of MT2 mRNA (PMID 2231026)
- MT2 affects the reaction [Copper results in increased expression of NEFL mRNA] (PMID 16629173)
- MT2 affects the reaction [Copper results in increased expression of NME1 mRNA] (PMID 16629173)
